(R)-pantothenate biosynthesis in Bacillus thuringiensis subsp. konkukian (strain 97-27)

Class: Cofactor biosynthesis

Sub-pathway: (R)-pantoate from 3-methyl-2-oxobutanoate
Step 1 of 2: 3-methyl-2-oxobutanoate hydroxymethyltransferase, gene panB (BT9727_1421), UniProt Q6HL16, EC 2.1.2.11
  (6R)-5,10-methylene-5,6,7,8-tetrahydrofolate + 3-methyl-2-oxobutanoate + H2O = 2-dehydropantoate + (6S)-5,6,7,8-tetrahydrofolate [RHEA:11824]
  Cofactors: Mg(2+)
  Location: Cytoplasm
  Function: Catalyzes the reversible reaction in which hydroxymethyl group from 5,10-methylenetetrahydrofolate is transferred onto alpha-ketoisovalerate to form ketopantoate.
  Evidence for the pathway: by sequence model

Sub-pathway: beta-alanine from L-aspartate
Step 1 of 1: Aspartate 1-decarboxylase, gene panD (BT9727_1423), UniProt Q6HL14, EC 4.1.1.11
  L-aspartate + H(+) = beta-alanine + CO2 [RHEA:19497]
  Cofactors: pyruvate
  Location: Cytoplasm
  Evidence for the pathway: by sequence model

Sub-pathway: (R)-pantothenate from (R)-pantoate and beta-alanine
Step 1 of 1: Pantothenate synthetase, gene panC (BT9727_1422), UniProt Q6HL15, EC 6.3.2.1
  (R)-pantoate + beta-alanine + ATP = (R)-pantothenate + AMP + diphosphate + H(+) [RHEA:10912]
  Location: Cytoplasm
  Function: Catalyzes the condensation of pantoate with beta-alanine in an ATP-dependent reaction via a pantoyl-adenylate intermediate.
  Evidence for the pathway: by sequence model
